References for The Tripartite Attachment Complex 40 (TAC40) Family (TC 9.B.177)
============================================================

Schnarwiler, F., M. Niemann, N. Doiron, A. Harsman, S. Käser, J. Mani, A. Chanfon, C.E. Dewar, S. Oeljeklaus, C.B. Jackson, M. Pusnik, O. Schmidt, C. Meisinger, S. Hiller, B. Warscheid, A.C. Schnaufer, T. Ochsenreiter, and A. Schneider. (2014). Trypanosomal TAC40 constitutes a novel subclass of mitochondrial β-barrel proteins specialized in mitochondrial genome inheritance. Proc. Natl. Acad. Sci. USA 111: 7624-7629.